Relations of Homo sapiens gamma-glutamyl-beta-aminopropiononitrile in Recon X, through Pathway Commons
The pairs below are inferred automatically from reactions and complexes. Any citations are for those, not for the pair itself.

gamma-glutamyl-beta-aminopropiononitrile is produced from 3-cyano-L-alanine [PMID 1968061]; L-glutamate(1-) [PMID 1968061].
gamma-glutamyl-beta-aminopropiononitrile is used to produce 3-cyano-L-alanine [PMID 1968061]; L-glutamate(1-) [PMID 1968061].
gamma-glutamyl-beta-aminopropiononitrile reacts with carbon dioxide [PMID 1968061].